(+)-borneol:NAD+ oxidoreductase
KEGG reaction R02944

Equation
(+)-Borneol + NAD+ <=> (+)-Camphor + NADH + H+

Compounds
NAD+ (C00003, C21H28N7O14P2)
NADH (C00004, C21H29N7O14P2)
H+ (C00080, H)
(+)-Camphor (C00808, C10H16O)
(+)-Borneol (C01765, C10H18O)

Substrate-product pairs
NAD+ / NADH (RC00001)
(+)-Camphor / (+)-Borneol (RC00127)

Pathways
Monoterpenoid biosynthesis (map00902)
Biosynthesis of secondary metabolites (map01110)

Enzymes
(+)-borneol dehydrogenase (EC 1.1.1.198)

Orthologs
(+)-borneol dehydrogenase (BDH, K29065)

Cross-references
RHEA: 17332
